zymosterol
Homo sapiens, Comparative Toxicogenomics Database, MeSH C015582

Interactions in context:
- CYP27A1 protein results in increased metabolism of zymosterol (PMID 14622972)
- MSMO1 protein results in decreased abundance of zymosterol metabolite (PMID 23125191)

Effects on cell and tissue processes:
- [Ketoconazole results in decreased sterol metabolic process] which results in decreased abundance of zymosterol metabolite, in Skin, Cell Line, Tumor (PMID 23125191)
